Caption: (A) Synthesis of PTZ‐CMP. (B) Mechanistic process of photo‐induced copper catalysis of ATRP using PTZ‐CMP as a heterophase photocatalyst. Reproduced with permission [89]. Copyright 2021, American Chemical Society. (C) Synthetic routes for hPorBDP nanotube. (D) Schematic representation of PET‐RAFT polymerization catalyzed by hPorBDP. Reproduced with permission [90]. Copyright 2023, Elsevier Ltd. (E) Synthetic pathway of S‐hEBDT‐P HCMPs. (F) Schematic representation of PET‐RAFT polymerization catalyzed by S‐hEBDT‐P. Reproduced with permission [91]. Copyright 2024, American Chemical Society. (G) The proposed photocatalytic U(VI) reduction mechanism of the ECUT‐AQ. Reproduced with permission [92]. Copyright 2022, Elsevier Ltd
Paper: Recent Advances in Conjugated Microporous Polymers for Photocatalysis: Mechanism, Synthesis and Applications. Dun Zhou, et al. Exploration (Beijing). 2026 Apr;6(2). PMC13094519, F7
Pathway figure: Synthesis of PTZ‐CMP
